Regulon: HypR regulon
Organism: Shewanella loihica PV-4
Source: RegPrecise 3
Regulator type: Transcription factor
Regulation mode: activator (repressor)
Size: 14 genes in 10 operons
Method: comparative genomics reconstruction; positions are relative to the first gene's start codon
Biological process: Proline and 4-hydrohyproline utilization
Effector: Proline; 4-hydroxyproline
Regulator family: GntR/Others
Regulator locus tag: Shew_2365
Regulog: HypR - Shewanellaceae

Regulated operons:
- COG2423. Site: TTTGCATACAAT at -36 (score 4.7). Genes: COG2423 (Shew_2955): Predicted ornithine cyclodeaminase, mu-crystallin homolog.
- colA1. Site: ATTTTATACAAA at -51 (score 5). Genes: colA1 (Shew_2743): Microbial collagenase, secreted (EC 3.4.24.3).
- hypE2-hypO. Sites: ATTGTATACAAT at -118 (score 5.3); ATTGCATACAAA at -32 (score 4.9). Genes: hypE2 (Shew_2361): Proline racemase /4-hydroxyproline epimerase (EC 5.1.1.8); hypO (Shew_2360): D-amino acid dehydrogenase (EC 1.4.99.1) family protein in hydroxy-L-proline catabolic cluster.
- colA2. Site: ATTGTATGCAAA at -28 (score 4.9). Genes: colA2 (Shew_3732): Microbial collagenase, secreted (EC 3.4.24.3).
- ampP. Site: AATGAATAAAAT at -65 (score 3.9). Genes: ampP (Shew_2358): Xaa-Pro aminopeptidase (EC 3.4.11.9).
- prdP. Site: TTTGTATACATT at -93 (score 4.7). Genes: prdP (Shew_0955): Proline dipeptidase.
- colA3. Site: ATTGTATAAAAT at -159 (score 4.9). Genes: colA3 (Shew_1685): Microbial collagenase, secreted (EC 3.4.24.3).
- putA. Site: ATTGTATACAAA at -92 (score 5.4). Genes: putA (Shew_0615): Proline dehydrogenase (EC 1.5.99.8) (Proline oxidase) / Delta-1-pyrroline-5-carboxylate dehydrogenase (EC 1.5.1.12).
- pdtP. Site: AATGCATACAAT at -26 (score 4.6). Genes: pdtP (Shew_2104): Predicted proline dipeptide/tripeptide permease, MFS family.
- hypD-hypE-hypH-hypR. Sites: TTTGTATGCAAT at -183 (score 4.9); ATTGTATACAAT at -97 (score 5.3). Genes: hypD (Shew_2362): 1-pyrroline-4-hydroxy-2-carboxylate deaminase (EC 3.5.4.22); hypE (Shew_2363): Proline racemase / 4-hydroxyproline epimerase (EC 5.1.1.8); hypH (Shew_2364): Ketoglutarate semialdehyde dehydrogenase (EC 1.2.1.26) # hydroxy-L-proline-inducible; hypR (Shew_2365): Predicted regulator for proline and hydroxyproline utilization, GntR family.
